Pathway: S-adenosylmethioninamine biosynthesis
Organism: Saccharolobus islandicus (strain L.S.2.15 / Lassen #1) (Sulfolobus islandicus)

Class: Amine and polyamine biosynthesis

Sub-pathway: S-adenosylmethioninamine from S-adenosyl-L-methionine
Step 1 of 1: S-adenosylmethionine decarboxylase proenzyme, gene speH (LS215_1654), UniProt C3MQJ5, EC 4.1.1.50
  S-adenosyl-L-methionine + H(+) = S-adenosyl 3-(methylsulfanyl)propylamine + CO2 [RHEA:15981]
  Cofactors: pyruvate
  Function: Catalyzes the decarboxylation of S-adenosylmethionine to S-adenosylmethioninamine (dcAdoMet), the propylamine donor required for the synthesis of the polyamines spermine and spermidine from the diamine putrescine.
  Evidence for the pathway: by sequence model
